Pathway: (R)-pantothenate biosynthesis
Organism: Geobacillus sp. (strain WCH70)

Class: Cofactor biosynthesis

Sub-pathway: (R)-pantoate from 3-methyl-2-oxobutanoate
Step 1 of 2: 3-methyl-2-oxobutanoate hydroxymethyltransferase, gene panB (GWCH70_2118), UniProt C5D3B3, EC 2.1.2.11
  (6R)-5,10-methylene-5,6,7,8-tetrahydrofolate + 3-methyl-2-oxobutanoate + H2O = 2-dehydropantoate + (6S)-5,6,7,8-tetrahydrofolate [RHEA:11824]
  Cofactors: Mg(2+)
  Location: Cytoplasm
  Evidence for the pathway: by sequence model

Sub-pathway: beta-alanine from L-aspartate
Step 1 of 1: Aspartate 1-decarboxylase, gene panD (GWCH70_2116), UniProt C5D3B1, EC 4.1.1.11
  L-aspartate + H(+) = beta-alanine + CO2 [RHEA:19497]
  Cofactors: pyruvate
  Location: Cytoplasm
  Function: Catalyzes the pyruvoyl-dependent decarboxylation of aspartate to produce beta-alanine.
  Evidence for the pathway: by sequence model

Sub-pathway: (R)-pantothenate from (R)-pantoate and beta-alanine
Step 1 of 1: Pantothenate synthetase, gene panC (GWCH70_2117), UniProt C5D3B2, EC 6.3.2.1
  (R)-pantoate + beta-alanine + ATP = (R)-pantothenate + AMP + diphosphate + H(+) [RHEA:10912]
  Location: Cytoplasm
  Evidence for the pathway: by sequence model
